Text mining of the figure suggests these Homo sapiens genes: HRAS, EGR1, KLF5, CCND1

Caption: A model of signaling pathway from oncogenic H-Ras to increased cell proliferation and transformation
Paper: Krüppel-like factor 5 mediates the transforming activity of oncogenic H-Ras. Mandayam O Nandan, et al. Oncogene. ;23(19):3404-3413. PMC1351030, Figure 8
Pathway figure: Krüppel-like factor 5 mediates the transforming activity of oncogenic H-Ras.
